OR5H1 (Homo sapiens): relations recorded in Comparative Toxicogenomics Database

OR5H1 is affected by aflatoxin B1 [PMID 27153756]; benzo[a]pyrene [PMID 27901495]; methotrexate [PMID 24449571].